# NFIL3 (nuclear factor, interleukin 3 regulated)

Organism: Homo sapiens
Source: TRRUST v2
Content: regulatory links found by sentence-based text mining and checked by hand

Repressed targets (2):
- IL1B (interleukin 1 beta): PMID 8547328
- TNFSF10 (TNF superfamily member 10): PMID 23630076

Targets, direction not stated (8):
- VWF (von Willebrand factor): PMID 15498853
- APP (amyloid beta precursor protein): PMID 22947103
- HPGD (15-hydroxyprostaglandin dehydrogenase): PMID 1620116
- EREG (epiregulin): PMID 1620116
- AREG (amphiregulin): PMID 1620116
- PGR (progesterone receptor): PMID 1620116
- IFNG (interferon gamma): PMID 7565758
- PTGS2 (prostaglandin-endoperoxide synthase 2): PMID 1620116
